Caption: Models of Notch and polycystin-1 signaling via RIP. (A) Newly synthesized Notch is constitutively cleaved in the trans-Golgi network by furin-like proteases. Following this site 1 (S1) cleavage event, the bipartite Notch receptor consisting of a noncovalent interaction between the ectodomain (NotchECD) and a membrane-tethered intracellular domain (NotchTM) is inserted into the plasma membrane. Activation of Notch by its ligand, e.g., Delta, triggers 2 additional proteolytic events. S2 cleavage by extracellular proteases of the ADAM/TACE (a disintegrin and metalloproteinase/TNF-––converting enzyme) family releases NotchECD and generates an activated, membrane-bound form of NotchTM that is further processed via RIP-mediated S3 cleavage. These events lead to release of the Notch intracellular domain (NotchIntra), which translocates into the nucleus and displaces the corepressor (Co-R) complex from the CBF-1, Su(H), Lag-1–type (CSL-type) transcription factors. The coactivating (Co-A) complex containing NotchIntra and CSL stimulates expression of CSL/Notch target genes. Figure modified from Development () with permission from the Company of Biologists Ltd.; and from Current Biology () with permission from Elsevier. (B) Polycystin-1 (pc-1) is a cell-surface receptor that undergoes regulated extracellular proteolytic processing at its GPS, which results in the release of its N-terminal fragment. In this issue of the JCI, Chauvet et al. () show that the CTT of polycystin-1 can also be cleaved from its transmembrane anchor, presumably through RIP-related mechanisms. Once released, this domain translocates to the nucleus, where it activates the AP-1 transcription pathway. This translocation event appears to be regulated by polycystin-2.
Paper: RIP-ed and ready to dance: new mechanisms for polycystin-1 signaling. Lisa M. Guay-Woodford. J Clin Invest. 2004 Nov 15;114(10):1404-1406. PMC525748, Figure 1
Pathway figure: Models of Notch and polycystin-1 signaling via RIP
